EC 1.1.1.75: (R)-aminopropanol dehydrogenase

Reaction catalysed:
- (R)-1-aminopropan-2-ol + NAD(+) = aminoacetone + NADH + H(+)
Class: Oxidoreductases (EC 1.-.-.-) > Acting on the CH-OH group of donors (EC 1.1.-.-) > With NAD(+) or NADP(+) as acceptor (EC 1.1.1.-)
Rhea reactions: (R)-1-aminopropan-2-ol + NAD(+) = aminoacetone + NADH + H(+) (RHEA:16517)
Cofactors recorded on its proteins: Zn(2+) (1)
Pathways recorded on its proteins:
- Polyol metabolism; glycerol fermentation; glycerone phosphate from glycerol (oxidative route) (1)

Swiss-Prot proteins (1 in 1 organisms):
- Escherichia coli (strain K12): gldA (P0A9S5)
